Pathway figure: TLR pathway and interactions with the specific immune response
Paper: New concepts in the immunopathogenesis of chronic hepatitis B: the importance of the innate immune response. Dilip Ratnam, et al. Hepatol Int. 2008 May;2(Suppl 1):12-18. PMC2716839, F1

Caption: The TLR pathway and interactions with the specific immune response. Used with permission from Inohara and Nunez []
